EC 2.5.1.n9: heptaprenylglyceryl phosphate synthase

Reaction catalysed:
- sn-glycerol 1-phosphate + all-trans-heptaprenyl diphosphate = 3-heptaprenyl-sn-glycero-1-phosphate + diphosphate
Other names: glycerol-1-phosphate heptaprenyltransferase; HepGP synthase
Comments:
- Part of the pathway in the biosynthesis of archaea-type G1P-based membrane lipids found in Bacillales.
Class: Transferases (EC 2.-.-.-) > Transferring alkyl or aryl groups, other than methyl groups (EC 2.5.-.-) > Transferring alkyl or aryl groups, other than methyl groups (EC 2.5.1.-)
Rhea reactions: sn-glycerol 1-phosphate + all-trans-heptaprenyl diphosphate = 3-heptaprenyl-sn-glycero-1-phosphate + diphosphate (RHEA:33495)
Cofactors recorded on its proteins: Mg(2+) (54)
Pathways recorded on its proteins:
- Membrane lipid metabolism; glycerophospholipid metabolism (54)

Swiss-Prot proteins (54 in 54 organisms):
- Anoxybacillus flavithermus (strain DSM 21510 / WK1): pcrB (B7GFU9)
- Bacillus anthracis: pcrB (Q81ZG3)
- Bacillus anthracis (strain A0248): pcrB (C3PBN9)
- Bacillus anthracis (strain CDC 684 / NRRL 3495): pcrB (C3L541)
- Bacillus cereus (strain 03BB102): pcrB (C1EV72)
- Bacillus cereus (strain AH187): pcrB (B7HSW3)
- Bacillus cereus (strain AH820): pcrB (B7JM94)
- Bacillus cereus (strain ATCC 10987 / NRS 248): pcrB (Q73EM5)
- Bacillus cereus (strain ATCC 14579 / DSM 31 / CCUG 7414 / JCM 2152 / NBRC 15305 / NCIMB 9373 / NCTC 2599 / NRRL B-3711): pcrB (Q81IP4)
- Bacillus cereus (strain B4264): pcrB (B7H4U6)
- Bacillus cereus (strain G9842): pcrB (B7IUW3)
- Bacillus cereus (strain ZK / E33L): pcrB (Q63GS5)
- Bacillus cytotoxicus (strain DSM 22905 / CIP 110041 / 391-98 / NVH 391-98): pcrB (A7GKI9)
- Bacillus licheniformis (strain ATCC 14580 / DSM 13 / JCM 2505 / CCUG 7422 / NBRC 12200 / NCIMB 9375 / NCTC 10341 / NRRL NRS-1264 / Gibson 46): pcrB (Q65MR4)
- Bacillus mycoides (strain KBAB4) (Bacillus weihenstephanensis): pcrB (A9VRG1)
- Bacillus pumilus (strain SAFR-032): pcrB (A8FAP9)
- Bacillus subtilis (strain 168): pcrB (O34790)
- Bacillus thuringiensis (strain Al Hakam): pcrB (A0R904)
- Bacillus thuringiensis subsp. konkukian (strain 97-27): pcrB (Q6HP96)
- Bacillus velezensis (strain DSM 23117 / BGSC 10A6 / LMG 26770 / FZB42) (Bacillus amyloliquefaciens subsp. plantarum): pcrB (A7Z259)
- Brevibacillus brevis (strain 47 / JCM 6285 / NBRC 100599): pcrB (C0Z4C0)
- Exiguobacterium artemiae (strain DSM 17290 / CCUG 55495 / CIP 109462 / JCM 13490 / 255-15) (Exiguobacterium sibiricum): pcrB (B1YJ15)
- Geobacillus kaustophilus (strain HTA426): pcrB (Q5L3C1)
- Geobacillus sp. (strain WCH70): pcrB (C5D4J0)
- Geobacillus thermodenitrificans (strain NG80-2): pcrB (A4IJY4)
- Halalkalibacterium halodurans (strain ATCC BAA-125 / DSM 18197 / FERM 7344 / JCM 9153 / C-125) (Bacillus halodurans): pcrB (Q9KF39)
- Listeria innocua serovar 6a (strain ATCC BAA-680 / CLIP 11262): pcrB (Q92AP8)
- Listeria monocytogenes serotype 4a (strain HCC23): pcrB (B8DFG3)
- Listeria monocytogenes serotype 4b (strain CLIP80459): pcrB (C1KW59)
- Listeria monocytogenes serotype 4b (strain F2365): pcrB (Q71YQ8)
- Listeria monocytogenes serovar 1/2a (strain ATCC BAA-679 / EGD-e): pcrB (Q8Y6C8)
- Listeria welshimeri serovar 6b (strain ATCC 35897 / DSM 20650 / CCUG 15529 / CIP 8149 / NCTC 11857 / SLCC 5334 / V8): pcrB (A0AJL3)
- Lysinibacillus sphaericus (strain C3-41): pcrB (B1HTW4)
- Oceanobacillus iheyensis (strain DSM 14371 / CIP 107618 / JCM 11309 / KCTC 3954 / HTE831): pcrB (Q8ES84)
- Shouchella clausii (strain KSM-K16) (Alkalihalobacillus clausii): pcrB (Q5WJ32)
- Staphylococcus aureus (strain COL): pcrB (Q5HEL6)
- Staphylococcus aureus (strain JH1): pcrB (A6U311)
- Staphylococcus aureus (strain JH9): pcrB (A5IU73)
- Staphylococcus aureus (strain MRSA252): pcrB (Q6GFF1)
- Staphylococcus aureus (strain MSSA476): pcrB (Q6G827)
- Staphylococcus aureus (strain MW2): pcrB (Q8NVT0)
- Staphylococcus aureus (strain Mu3 / ATCC 700698): pcrB (A7X435)
- Staphylococcus aureus (strain Mu50 / ATCC 700699): pcrB (Q931N1)
- Staphylococcus aureus (strain N315): pcrB (Q99SY1)
- Staphylococcus aureus (strain NCTC 8325 / PS 47): pcrB (Q53726)
- Staphylococcus aureus (strain Newman): pcrB (A6QID4)
- Staphylococcus aureus (strain USA300 / TCH1516): pcrB (A8Z2S0)
- Staphylococcus aureus (strain USA300): pcrB (Q2FFI9)
- Staphylococcus aureus (strain bovine RF122 / ET3-1): pcrB (Q2YU68)
- Staphylococcus carnosus (strain TM300): pcrB (B9DMR9)
- Staphylococcus epidermidis (strain ATCC 12228 / FDA PCI 1200): pcrB (Q8CRT8)
- Staphylococcus epidermidis (strain ATCC 35984 / DSM 28319 / BCRC 17069 / CCUG 31568 / BM 3577 / RP62A): pcrB (Q5HN28)
- Staphylococcus haemolyticus (strain JCSC1435): pcrB (Q4L7M1)
- Staphylococcus saprophyticus subsp. saprophyticus (strain ATCC 15305 / DSM 20229 / NCIMB 8711 / NCTC 7292 / S-41): pcrB (Q49YV0)
